Nanos1 (MGI:MGI:2669254)
GO-CAM causal activity model. Organism: Mus musculus.

Annotated activities:
- Nanos1 acts causally upstream of or within tissue homeostasis [genetic interaction: PMID 25100735]
- Nanos1 acts causally upstream of or within regulation of cell growth [genetic interaction: PMID 25100735]
- Nanos1 acts causally upstream of or within post-transcriptional regulation of gene expression [sequence orthology: PMID 25100735]
- Nanos1 acts causally upstream of or within cerebellar neuron development [mutant phenotype: PMID 26609159]
Other statements:
- Nanos1 (located in cytoplasm) [sequence orthology: PMID 12690449]